# Adgrg6
Organism: Mus musculus
Protein name: Adhesion G protein-coupled receptor G6

Ligands in cell-cell communication lists:
Col4a1 (Collagen alpha-1(IV) chain): listed by CellChatDB v2, ConnectomeDB2025; ADGRG signalling; cell-cell contact; inferred from the human pair; PMID 31462748, 25118328
Col4a2 (Collagen alpha-2(IV) chain): listed by CellChatDB v2, ConnectomeDB2025; ADGRG signalling; cell-cell contact; inferred from the human pair; PMID 31462748, 25118328
Col4a3 (Collagen alpha-3(IV) chain): listed by CellChatDB v2, ConnectomeDB2025; ADGRG signalling; cell-cell contact; inferred from the human pair; PMID 31462748, 25118328
Col4a4 (Collagen alpha-4(IV) chain): listed by CellChatDB v2, ConnectomeDB2025; ADGRG signalling; cell-cell contact; inferred from the human pair; PMID 31462748, 25118328
Col4a5 (Collagen alpha-5(IV) chain): listed by CellChatDB v2, ConnectomeDB2025; ADGRG signalling; cell-cell contact; inferred from the human pair; PMID 31462748, 25118328
Col4a6: listed by CellChatDB v2, ConnectomeDB2025; ADGRG signalling; cell-cell contact; inferred from the human pair; PMID 31462748, 25118328
Lama2 (Laminin subunit alpha-2): listed by CellChatDB v2, ConnectomeDB2025; ADGRG signalling; cell-cell contact; PMID 31462748, 25695270
Prnp (Major prion protein): listed by CellChatDB v2, ConnectomeDB2025; ADGRG signalling; cell-cell contact; inferred from the human pair; PMID 31462748, 27501152